# (GlcNAc)4 (Man)3 (Xyl)1 (Asn)1
KEGG glycan G00179

[Properties]
- Mass: 1431.3 (Asn)
- Composition: (GlcNAc)4 (Man)3 (Xyl)1 (Asn)1

[Pathways]
- Various types of N-glycan biosynthesis (map00513)
- Metabolic pathways (map01100)

[Cross-references]
- CCSD
- GlyTouCan: G93351GM
- JCGGDB: JCGG-STR004176

[References]
- Misaki R et al. Glycoproteins secreted from suspension-cultured tobacco BY2 cells have distinct glycan structures from intracellular glycoproteins. Biosci Biotechnol Biochem 65:2482-8 (2001) PMID:11791722
- Olczak M and Watorek W. Processing of N-glycans of two yellow lupin phosphohydrolases during seed maturation and dormancy. Phytochemistry 61:645-55 (2002) PMID:12423885
